# F36A2.9, Protein F36A2.9 (Caenorhabditis elegans)

Lipid-related gene in the LIPID MAPS Proteome Database (LMP007926). Gene ID 172695. UniProt P90862, Q8I4J6.

Synonyms: CELE_F36A2.9
GO function: hydrolase activity, acting on ester bonds (IEA)
GO process: lipid metabolic process (IEA)
Domains: Lipase, GDSL